Regulon: MetR regulon
Organism: Escherichia coli K-12 MG1655
Source: RegulonDB 14.5
Regulator type: transcription factor
Targets: 5 genes (3 activated, 1 repressed, 1 both)
Sequences: binding site in capitals, flanks in lower case
MetR participates in controlling several genes involved in methionine biosynthesis and a gene involved in protection against nitric oxide Homocysteine, an intermediate in the biosynthesis of methionine binds to MetR and enhances the activity of some MetR-activated promoters (i.e., metE and glyA) by enhancing the affinity in DNA-binding sites. But homocysteine is also able to decrease the activity of other promoters that are activated (i.e., metH, metA, and hmp) or repressed (i.e., metR) by MetR. The glyA and hmp genes are transcribed divergently and have a common regulatory region that contains two MetR DNA-binding sites. When homocysteine is present, MetR binds to two MetR sites and activates glyA and represses hmp transcription, but in the absence of homocysteine MetR binds only one site and activates hmp and represses glyA transcription MetR appears to first bind DNA and then homocysteine causes the effect on transcription. The nitrosated compound S-nitrosoglutathione (GSNO) removes homocysteine by nitrosation. The RNA polymerase and MetR interact for transcription activation, but distinct residues of RNA polymerase are involved in different promoters because the MetR-binding sites are located at different positions .
Encoded by: metR
Also called: MetR
Active forms: DNA-binding transcriptional dual regulator MetR
Effectors bound in the interactions listed: L-homocysteine

Regulated transcription units and genes:
- metE (promoter metEp): metE, cobalamin-independent homocysteine transmethylase
    activator when bound to L-homocysteine, site tcacttcggcATGAATAATTTGCGCttgaggaata at -41.0 from the transcription start; strong evidence (binding of purified proteins; gene expression analysis; high-throughput dna affinity purification (dap) sequencing). PMID 2543976, 2643109, 2673243, 7836282, 34824476
    activator when bound to L-homocysteine, site tacttcgatcATGAAAGTCCTTCACttcggcatga at -62.0 from the transcription start; strong evidence (a person inferred or reviewed a computer inference of sequence function based on similarity to a consensus sequence.; binding of purified proteins; gene expression analysis; high-throughput dna affinity purification (dap) sequencing). PMID 2543976, 2643109, 2673243, 7836282, 34824476, 1943695
- metR (promoter metRp1): metR, DNA-binding transcriptional dual regulator MetR
    repressor when bound to L-homocysteine, site tattcctcaaGCGCAAATTATTCATgccgaagtga at 13.0 from the transcription start; strong evidence (binding of purified proteins; gene expression analysis; high-throughput dna affinity purification (dap) sequencing). PMID 2543976, 2643109, 2673243, 7836282, 34824476
    repressor when bound to L-homocysteine, site tcatgccgaaGTGAAGGACTTTCATgatcgaagta at 34.0 from the transcription start; strong evidence (a person inferred or reviewed a computer inference of sequence function based on similarity to a consensus sequence.; binding of purified proteins; gene expression analysis; high-throughput dna affinity purification (dap) sequencing). PMID 2543976, 2643109, 2673243, 7836282, 34824476, 1943695
- metR (promoter metRp2): metR, DNA-binding transcriptional dual regulator MetR
    repressor when bound to L-homocysteine, site tattcctcaaGCGCAAATTATTCATgccgaagtga at -6.0 from the transcription start; strong evidence (binding of purified proteins; gene expression analysis; high-throughput dna affinity purification (dap) sequencing). PMID 2543976, 2643109, 2673243, 7836282, 34824476
    repressor when bound to L-homocysteine, site tcatgccgaaGTGAAGGACTTTCATgatcgaagta at 16.0 from the transcription start; strong evidence (a person inferred or reviewed a computer inference of sequence function based on similarity to a consensus sequence.; binding of purified proteins; gene expression analysis; high-throughput dna affinity purification (dap) sequencing). PMID 2543976, 2643109, 2673243, 7836282, 34824476, 1943695
- glyA (promoter glyAp, sigma70): glyA, serine hydroxymethyltransferase
    repressor when bound to L-homocysteine, site atgtgatgaaGTGAAAAATTTGCATcacaaacctg at -143.0 from the transcription start; confirmed evidence (a person inferred or reviewed a computer inference of sequence function based on similarity to a consensus sequence.; binding of purified proteins; site mutation; gene expression analysis; inferred from mutant phenotype; high-throughput dna affinity purification (dap) sequencing). PMID 7608086, 8900067, 8998977, 9767577, 8757744, 34824476
    activator when bound to L-homocysteine, site atgtgatgaaGTGAAAAATTTGCATcacaaacctg at -143.0 from the transcription start; confirmed evidence (a person inferred or reviewed a computer inference of sequence function based on similarity to a consensus sequence.; binding of purified proteins; site mutation; gene expression analysis; inferred from mutant phenotype; high-throughput dna affinity purification (dap) sequencing). PMID 7608086, 8900067, 8998977, 9767577, 8757744, 34824476
    activator when bound to L-homocysteine, site catcacaaacCTGAAAAGAAATCCGtttccggttg at -121.0 from the transcription start; confirmed evidence (a person inferred or reviewed a computer inference of sequence function based on similarity to a consensus sequence.; binding of purified proteins; site mutation; gene expression analysis; high-throughput dna affinity purification (dap) sequencing). PMID 7608086, 8900067, 8998977, 8757744, 34824476
- metH (promoter metHp1, sigma70): metH, cobalamin-dependent methionine synthase
    activator, site tgagttaatgTTGAACAAATCTCATgttgcgtggt at -57.0 from the transcription start; weak evidence (a person inferred or reviewed a computer inference of sequence function based on similarity to a consensus sequence.; gene expression analysis). PMID 2185137, 2543976, 2673243, 7836282
- hmp (promoter hmpp, sigma38): hmp, nitric oxide dioxygenase
    activator, site caggtttgtgATGCAAATTTTTCACttcatcacat at -80.0 from the transcription start; confirmed evidence (a person inferred or reviewed a computer inference of sequence function based on similarity to a consensus sequence.; binding of purified proteins; site mutation; gene expression analysis; inferred from mutant phenotype; high-throughput dna affinity purification (dap) sequencing). PMID 7608086, 8900067, 9767577, 34824476, 8757744, 8998977
